XMP biosynthesis via salvage pathway in Rhizobium meliloti (strain 1021) (Ensifer meliloti) (Sinorhizobium meliloti)

Class: Purine metabolism

Sub-pathway: XMP from xanthine
Step 1 of 1: Xanthine-guanine phosphoribosyltransferase, gene gpt (R01637), UniProt Q92PU1, EC 2.4.2.-, 2.4.2.22
  guanine + 5-phospho-alpha-D-ribose 1-diphosphate => GMP + diphosphate [RHEA:25424]
  xanthine + 5-phospho-alpha-D-ribose 1-diphosphate => XMP + diphosphate [RHEA:10800]
  hypoxanthine + 5-phospho-alpha-D-ribose 1-diphosphate => IMP + diphosphate [RHEA:17973]
  Cofactors: Mg(2+)
  Location: Cell inner membrane; Peripheral membrane protein
  Function: Purine salvage pathway enzyme that catalyzes the transfer of the ribosyl-5-phosphate group from 5-phospho-alpha-D-ribose 1-diphosphate (PRPP) to the N9 position of the 6-oxopurines guanine and xanthine to form the corresponding ribonucleotides GMP (guanosine 5'-monophosphate) and XMP (xanthosine 5'-monophosphate), with the release of PPi. To a lesser extent, also acts on hypoxanthine.
  Evidence for the pathway: by sequence model
